HCRTR1 (hypocretin (orexin) receptor 1)
Signalling relations curated in SPIKE. Organism: Homo sapiens.

- Member of: Rhodopsin-beta (family)